Kinetic measurements of one enzymatic reaction
Saccharomyces cerevisiae: mRNA guanylyltransferase (EC 2.7.7.50), CEG1 (Q01159). Source: Virtual high- throughput screening identifies mycophenolic acid as a novel RNA capping inhibitor (PMID 21935470).
  - forward direction

Reaction: 5'-pppRNA + Enzyme-GMP complex <-> Enzyme-GMP-RNA complex (SABIO-RK)